Organism: Escherichia coli O127:H6 (strain E2348/69 / EPEC)

Sub-pathway: (S)-tetrahydrodipicolinate from L-aspartate
Step 4 of 4: 4-hydroxy-tetrahydrodipicolinate reductase, gene dapB (E2348C_0031), UniProt B7UI76, EC 1.17.1.8
  (S)-2,3,4,5-tetrahydrodipicolinate + NAD(+) + H2O = (2S,4S)-4-hydroxy-2,3,4,5-tetrahydrodipicolinate + NADH + H(+) [RHEA:35323]
  (S)-2,3,4,5-tetrahydrodipicolinate + NADP(+) + H2O = (2S,4S)-4-hydroxy-2,3,4,5-tetrahydrodipicolinate + NADPH + H(+) [RHEA:35331]
  Location: Cytoplasm
  Function: Catalyzes the conversion of 4-hydroxy-tetrahydrodipicolinate (HTPA) to tetrahydrodipicolinate.
  Evidence for the pathway: by sequence model

Sub-pathway: LL-2,6-diaminopimelate from (S)-tetrahydrodipicolinate (succinylase route)
Step 1 of 3: 2,3,4,5-tetrahydropyridine-2,6-dicarboxylate N-succinyltransferase, gene dapD (E2348C_0171), UniProt B7UIL1, EC 2.3.1.117
  (S)-2,3,4,5-tetrahydrodipicolinate + succinyl-CoA + H2O = (S)-2-succinylamino-6-oxoheptanedioate + CoA [RHEA:17325]
  Location: Cytoplasm
  Evidence for the pathway: by sequence model
Step 3 of 3: Succinyl-diaminopimelate desuccinylase, gene dapE (E2348C_2708), UniProt B7UGM1, EC 3.5.1.18
  N-succinyl-(2S,6S)-2,6-diaminopimelate + H2O = (2S,6S)-2,6-diaminopimelate + succinate [RHEA:22608]
  Cofactors: Zn(2+), Co(2+)
  Function: Catalyzes the hydrolysis of N-succinyl-L,L-diaminopimelic acid (SDAP), forming succinate and LL-2,6-diaminopimelate (DAP), an intermediate involved in the bacterial biosynthesis of lysine and meso-diaminopimelic acid, an essential component of bacterial cell walls.
  Evidence for the pathway: by sequence model

Sub-pathway: DL-2,6-diaminopimelate from LL-2,6-diaminopimelate
Step 1 of 1: Diaminopimelate epimerase, gene dapF (E2348C_4109), UniProt B7UNC6, EC 5.1.1.7
  (2S,6S)-2,6-diaminopimelate = meso-2,6-diaminopimelate [RHEA:15393]
  Location: Cytoplasm
  Function: Catalyzes the stereoinversion of LL-2,6-diaminopimelate (L,L-DAP) to meso-diaminopimelate (meso-DAP), a precursor of L-lysine and an essential component of the bacterial peptidoglycan.
  Evidence for the pathway: by sequence model

Pathway: L-lysine biosynthesis via DAP pathway (amino-acid biosynthesis) in Escherichia coli O127:H6 (strain E2348/69 / EPEC).
